CDP-diacylglycerol degradation in Shigella boydii serotype 4 (strain Sb227)

Class: Phospholipid metabolism

Sub-pathway: phosphatidate from CDP-diacylglycerol
Step 1 of 1: CDP-diacylglycerol pyrophosphatase, gene cdh (SBO_3935), UniProt Q31U72, EC 3.6.1.26
  a CDP-1,2-diacyl-sn-glycerol + H2O = a 1,2-diacyl-sn-glycero-3-phosphate + CMP + 2 H(+) [RHEA:15221]
  Location: Cell inner membrane; Single-pass membrane protein
  Evidence for the pathway: by sequence model
